MNXR143288: Phosphatidylinositol 4 kinase (yeast specific)

Reaction: Phosphatidyl 1D myo inositol (yeast specific) + 100 ATP = 100 ADP + Phosphatidyl 1D myo 4 inositol (yeast specific)
Not balanced or not checked.
Compounds:
- Phosphatidyl 1D myo inositol (yeast specific) (MNXM2273; biggM:ptd1ino_SC)
- ATP (MNXM3; chebi:30616), C10H12N5O13P3, charge -4, SMILES NC1=NC=NC2=C1N=CN2[C@@H]1O[C@H](COP(=O)([O-])OP(=O)([O-])OP(=O)([O-])[O-])[C@@H](O)[C@H]1O
- ADP (MNXM40333; chebi:456216), C10H12N5O10P2, charge -3, SMILES NC1=NC=NC2=C1N=CN2[C@@H]1O[C@H](COP(=O)([O-])OP(=O)([O-])[O-])[C@@H](O)[C@H]1O
- Phosphatidyl 1D myo 4 inositol (yeast specific) (MNXM4779; biggM:ptd4ino_SC)

The same reaction in each source database:
- BiGG PIN4K_SC (Phosphatidylinositol 4 kinase (yeast specific)): ADP C10H12N5O10P2 + H+ + 0.01 Phosphatidyl 1D myo 4 inositol  yeast specific C4140H7544O1600P200 = ATP C10H12N5O13P3 + 0.01 Phosphatidyl 1D myo inositol  yeast specific C4140H7644O1300P100
- BiGG PIN4Kn_SC (Phosphatidylinositol 4 kinase nuclear yeast specifc): ADP C10H12N5O10P2 + H+ + 0.01 Phosphatidyl 1D myo 4 inositol  yeast specific C4140H7544O1600P200 = ATP C10H12N5O13P3 + 0.01 Phosphatidyl 1D myo inositol  yeast specific C4140H7644O1300P100
